Curated chemical-gene interactions, Comparative Toxicogenomics Database
Organism: Homo sapiens

The compound affects the localization of protein:
- HMOX1, NFE2L2 (PMID 19961840)

The compound results in increased expression of mRNA:
- HMOX1 (PMID 19961840)

The compound results in increased expression of protein:
- HMOX1 (PMID 19961840)

Interactions in context:
- KEAP1 protein inhibits the reaction [the compound affects the localization of HMOX1 protein] (PMID 19961840)
- [tin protoporphyrin IX results in decreased activity of HMOX1 protein] inhibits the reaction [the compound inhibits the reaction [Hydrogen Peroxide results in increased abundance of Reactive Oxygen Species]] (PMID 19961840)
- KEAP1 protein inhibits the reaction [the compound affects the localization of NFE2L2 protein] (PMID 19961840)

Compound: 3-butylidene-4,5,6,7-tetrahydro-6,7-dihydroxy-1(3H)-isobenzofuranone (MeSH C093027)
